MNXR163473: reaction in the MetaNetX namespace

Reaction: (-)-8-Demethylmaritidine = Vittatine
Not balanced or not checked.
Compounds:
- (-)-8-Demethylmaritidine (MNXM149243; chebi:31027), C16H19NO3, charge 0, SMILES COC1=CC2=C(C=C1O)CN1CC[C@@]23C=C[C@@H](O)C[C@H]13
- Vittatine (MNXM89014; keggC:C12193), C16H17NO3, charge 0, SMILES O[C@@H]1C=C[C@]23CCN(CC4=C2C=C2OCOC2=C4)[C@H]3C1

The same reaction in each source database:
- KEGG R11760: (-)-8-Demethylmaritidine <=> Vittatine
